anacardic acid
Homo sapiens, Comparative Toxicogenomics Database, MeSH C088115

Anacardic acid results in decreased activity of protein:
- MAP3K14, MAP3K7, TRADD, TRAF2 (PMID 18349320)

Anacardic acid results in decreased susceptibility to protein:
- EGF, IL1B, TNF (PMID 18349320)

Anacardic acid affects the activity of protein:
- EP300 (PMID 18349320)

Interactions in context:
- anacardic acid inhibits the reaction [TNF protein results in increased expression of BCL2 protein] (PMID 18349320)
- anacardic acid inhibits the reaction [TNF protein results in increased expression of BCL2L1 protein] (PMID 18349320)
- anacardic acid inhibits the reaction [TNF protein results in increased expression of BIRC3 protein] (PMID 18349320)
- anacardic acid inhibits the reaction [TNF protein results in increased expression of BIRC5 protein] (PMID 18349320)
- [anacardic acid co-treated with TNF protein] results in increased cleavage of CASP3 protein (PMID 18349320)
- [anacardic acid co-treated with TNF protein] results in increased cleavage of CASP8 protein (PMID 18349320)
- [anacardic acid co-treated with TNF protein] results in increased cleavage of CASP9 protein (PMID 18349320)
- anacardic acid inhibits the reaction [TNF protein results in increased expression of CCND1 protein] (PMID 18349320)
- anacardic acid inhibits the reaction [TNF protein results in increased expression of CFLAR protein] (PMID 18349320)
- anacardic acid inhibits the reaction [TNF protein results in increased expression of ICAM1 protein] (PMID 18349320)
- anacardic acid inhibits the reaction [mono-(2-ethylhexyl)phthalate results in increased expression of IFNL1 mRNA] (PMID 37611859)
- anacardic acid inhibits the reaction [mono-(2-ethylhexyl)phthalate results in increased expression of IFNL2 mRNA] (PMID 37611859)
- anacardic acid inhibits the reaction [Diethylhexyl Phthalate results in increased expression of IL33 mRNA] (PMID 37545493)
- anacardic acid inhibits the reaction [mono-(2-ethylhexyl)phthalate results in increased expression of IL33 mRNA] (PMID 37545493)
- anacardic acid inhibits the reaction [Tretinoin results in increased expression of ITGAM] (PMID 24819975)
- anacardic acid inhibits the reaction [TNF protein results in increased expression of MMP9 protein] (PMID 18349320)
- anacardic acid inhibits the reaction [TNF protein results in increased expression of MYC protein] (PMID 18349320)
- anacardic acid inhibits the reaction [TNF protein results in increased activity of [RELA protein binds to NFKB1 protein]] (PMID 18349320)
- anacardic acid inhibits the reaction [TNF protein results in increased degradation of NFKBIA protein] (PMID 18349320)
- anacardic acid inhibits the reaction [TNF protein results in increased phosphorylation of NFKBIA protein] (PMID 18349320)
- anacardic acid inhibits the reaction [TNF protein results in increased expression of PTGS2 mRNA] (PMID 18349320)
- anacardic acid inhibits the reaction [TNF protein results in increased expression of PTGS2 protein] (PMID 18349320)
- anacardic acid inhibits the reaction [TNF protein affects the localization of RELA protein] (PMID 18349320)
- anacardic acid inhibits the reaction [TNF protein results in increased acetylation of RELA protein] (PMID 18349320)
- anacardic acid inhibits the reaction [Tretinoin results in increased expression of RUNX2 mRNA] (PMID 24819975)
- anacardic acid inhibits the reaction [Tretinoin results in increased expression of SP7 mRNA] (PMID 24819975)
- anacardic acid inhibits the reaction [Tretinoin results in increased expression of SPP1 mRNA] (PMID 24819975)
- anacardic acid inhibits the reaction [4-octylphenol results in increased expression of and results in increased secretion of TNF protein] (PMID 24039973)
- anacardic acid inhibits the reaction [nonylphenol results in increased expression of and results in increased secretion of TNF protein] (PMID 24039973)
- anacardic acid inhibits the reaction [nonylphenol results in increased expression of TNF] (PMID 20056579)
- anacardic acid inhibits the reaction [TNF protein results in increased expression of VEGFA protein] (PMID 18349320)
- anacardic acid inhibits the reaction [TNF protein results in increased expression of XIAP protein] (PMID 18349320)
- anacardic acid inhibits the reaction [[Fluorouracil results in increased acetylation of TP53 protein mutant form] which results in increased expression of UBE2C protein] (PMID 27129209)
- anacardic acid inhibits the reaction [Genistein promotes the reaction [trichostatin A results in increased acetylation of TP53 protein]] (PMID 26768552)

Effects on cell and tissue processes:
- anacardic acid promotes the reaction [Cisplatin results in increased apoptotic process], in Jurkat Cells (PMID 18349320)
- anacardic acid promotes the reaction [Cisplatin results in increased apoptotic process], in Lung, Cell Line, Tumor (PMID 18349320)
- anacardic acid promotes the reaction [Cisplatin results in increased apoptotic process], in Myeloid Cells, Cell Line, Tumor (PMID 18349320)
- anacardic acid promotes the reaction [Cisplatin results in increased apoptotic process], in Epithelial Cells, Cell Line, Tumor (PMID 18349320)
- anacardic acid promotes the reaction [Cisplatin results in increased apoptotic process], in Prostate, Cell Line, Tumor (PMID 18349320)
- anacardic acid promotes the reaction [Doxorubicin results in increased apoptotic process], in Jurkat Cells (PMID 18349320)
- anacardic acid promotes the reaction [Doxorubicin results in increased apoptotic process], in Lung, Cell Line, Tumor (PMID 18349320)
- anacardic acid promotes the reaction [Doxorubicin results in increased apoptotic process], in Myeloid Cells, Cell Line, Tumor (PMID 18349320)
- anacardic acid promotes the reaction [Doxorubicin results in increased apoptotic process], in Epithelial Cells, Cell Line, Tumor (PMID 18349320)
- anacardic acid promotes the reaction [Doxorubicin results in increased apoptotic process], in Prostate, Cell Line, Tumor (PMID 18349320)
- anacardic acid promotes the reaction [TNF protein results in increased apoptotic process], in Jurkat Cells (PMID 18349320)
- anacardic acid promotes the reaction [TNF protein results in increased apoptotic process], in Lung, Cell Line, Tumor (PMID 18349320)
- anacardic acid promotes the reaction [TNF protein results in increased apoptotic process], in Myeloid Cells, Cell Line, Tumor (PMID 18349320)
- anacardic acid promotes the reaction [TNF protein results in increased apoptotic process], in Epithelial Cells, Cell Line, Tumor (PMID 18349320)
- anacardic acid promotes the reaction [TNF protein results in increased apoptotic process], in Prostate, Cell Line, Tumor (PMID 18349320)
- anacardic acid inhibits the reaction [[Quercetin co-treated with trichostatin A] results in decreased cell growth], in Lung, Cell Line, Tumor (PMID 30958996)
- anacardic acid inhibits the reaction [Tretinoin affects cell population proliferation], in Bone and Bones, Cell Line, Tumor (PMID 24819975)
- anacardic acid inhibits the reaction [Tretinoin results in decreased cell population proliferation], in HL-60 Cells (PMID 24819975)
- anacardic acid inhibits the reaction [Tretinoin results in decreased cell population proliferation], in Blood, Cell Line, Tumor (PMID 24819975)
- anacardic acid inhibits the reaction [Genistein promotes the reaction [trichostatin A results in increased histone H3 acetylation]], in Lung, Cell Line, Tumor (PMID 26768552)
- anacardic acid inhibits the reaction [Genistein promotes the reaction [trichostatin A results in increased positive regulation of apoptotic process]], in Lung, Cell Line, Tumor (PMID 26768552)
- anacardic acid inhibits the reaction [Genistein promotes the reaction [trichostatin A results in increased positive regulation of histone H4 acetylation]], in Lung, Cell Line, Tumor (PMID 26768552)
